FNIP1 (Homo sapiens): relations recorded in Comparative Toxicogenomics Database
Pathway Commons computed the links between genes from records about chemicals. Many just mean that two genes share a chemical or a treatment in the cited papers.

FNIP1 has its expression controlled by NOG [PMID 27188386].
FNIP1 has its state changed by AQP7 [PMID 11972053, 32406909]; AQP9 [PMID 11972053, 19341753, 32406909]; AS3MT [PMID 28537708, 32406909]; CTSL [PMID 23968587, 32406909]; GSTO1 [PMID 16930657, 32406909]; PNP [PMID 12928150, 19248796, 32406909]; SLCO1B1 [PMID 16479312, 32406909].
FNIP1 is affected by 14-Deoxy-11,12-didehydroandrographolide [PMID 22101062]; 5-aza-2'-deoxycytidine [PMID 23300844]; Arsenic Trioxide [PMID 26705709]; Copper [PMID 20971185]; Delta(9)-tetrahydrocannabinol [PMID 16597638, 32103029]; FR900359 [PMID 37730182]; Lactic Acid [PMID 30851411]; N(alpha)-methyl-L-tryptophan [PMID 31054353]; Zinc deficiency [PMID 18593933]; acrolein [PMID 32699268]; acrylamide [PMID 32763439]; alpha-pinene [PMID 32699268]; aristolochic acid A [PMID 33212167]; arsenite(3-) [PMID 22959463, 32406909]; benzo[a]pyrene diol epoxide I [PMID 19150397]; bisphenol A [PMID 29275510, 31601247, 32145629, 33296240]; caffeine [PMID 35688186]; cisplatin [PMID 23300844]; coumarin [PMID 35688186]; crocidolite asbestos [PMID 17331233, 18687144]; cyclosporin A [PMID 20106945]; dorsomorphin [PMID 27188386]; ethyl methanesulfonate [PMID 23649840]; fluoxetine [PMID 37386098]; formaldehyde [PMID 20655997, 23649840].
FNIP1 is affected by leflunomide [PMID 28988120]; methyl methanesulfonate [PMID 23649840]; methylmercury chloride [PMID 28001369]; ozone [PMID 32699268]; phenylmercury acetate [PMID 26272509, 27188386]; silicon dioxide [PMID 23806026]; trichostatin A [PMID 24935251]; valproic acid [PMID 23179753]; volatile organic compound [PMID 32699268].
FNIP1 is in a complex with G3BP1.